MNXR131522: phosphodiesterase I

Reaction: UMP + 4-nitrophenol = p-Nitrophenyl uridine 5'-phosphate + H2O
Not balanced or not checked.
EC numbers: 3.1.4.1 (phosphodiesterase I)

The same reaction in each source database:
- SABIO-RK 12822: H2O + p-Nitrophenyl uridine 5'-phosphate = UMP + p-Nitrophenol
